# Eledoisin
KEGG compound C20029

Properties:
  Formula: C54H85N13O15S
  Exact mass: 1187.6009
  Mol weight: 1188.40
  Sequence: Glp Pro Ser Lys Asp Ala Phe Ile Gly Leu Met-NH2
  Type: Peptide

Classification:
  Natural toxins > Venoms > Mollusk venoms > Peptides

Comment:
  Same as: D07936

Cross-references:
  CAS: 69-25-0
  PubChem: 135626495
